The Membrane permeabilizing Peptide, Moricin (Moricin) Family (TC 1.C.114)
============================================================

Transporter Classification Database family. Class 1: Channels/Pores; subclass 1.C: Pore-Forming Toxins (Proteins and Peptides).

Moricin, showing antibacterial and antifungal activities, was isolated from the hemolymph of the silkworm, Bombyx mori. This basic peptide consists of 42 amino acids and is responsible for the antibacterial activity in B. mori against Gram-positive bacteria (Hara and Yamakawa 1995). A target of the peptide is the bacterial cytoplasmic membrane. The N-terminal portion of the peptide, containing a predicted alpha-helix, is responsible for an increase in the membrane permeability. Manduca sexta moricin, a 42-residue peptide of 4539 Da, exhibited potent antimicrobial activities against a broad spectrum of Gram-positive and Gram-negative bacteria with a minimal inhibitory concentration of 1.4 μM. The mRNA levels of M. sexta moricin increased substantially in fat body and hemocytes after the larvae were challenged with bacterial cells. The solution structure of this AMP was determined by two-dimensional 1H-1H -nuclear magnetic resonance spectroscopy. The tertiary structure is composed of an eight-turn alpha-helix spanning almost the entire peptide (Dai et al. 2008).